HNRNPH3 (heterogeneous nuclear ribonucleoprotein H3 (2H9))
Signalling relations curated in SPIKE. Organism: Homo sapiens.

Interacts with: KAT5 (IP) [PMID 16169070]; ZMYM2 (IP) [PMID 15975576]; UTP14A (IP) [PMID 16169070]; PIM2 (IP) [PMID 16169070, 16713569]; STK24 (Y2H) [PMID 17145710, 17353931]; RPS4X (IP) [PMID 16169070]; EEF1G (IP) [PMID 16169070]; ANXA11 (IP) [PMID 16169070]; CRMP1 (IP) [PMID 16169070]; TOB1 [PMID 18377426]; H2AX (IP) [PMID 20000738]; ERG28 (IP) [PMID 16169070]; CCL13 (IP) [PMID 16169070]; TTR (IP) [PMID 16169070]; GSTK1 (Y2H) [PMID 17145710, 17353931]